Pathway: spermidine biosynthesis
Organism: Escherichia coli O81 (strain ED1a)

Class: Amine and polyamine biosynthesis

Sub-pathway: spermidine from putrescine
Step 1 of 1: Polyamine aminopropyltransferase, gene speE (ECED1_0125), UniProt B7MNY3, EC 2.5.1.16
  S-adenosyl 3-(methylsulfanyl)propylamine + putrescine = S-methyl-5'-thioadenosine + spermidine + H(+) [RHEA:12721]
  Location: Cytoplasm
  Function: Catalyzes the irreversible transfer of a propylamine group from the amino donor S-adenosylmethioninamine (decarboxy-AdoMet) to putrescine (1,4-diaminobutane) to yield spermidine.
  Evidence for the pathway: by sequence model
